Reaction: methylmalonate:CoA ligase (AMP-forming)
KEGG reaction R03383

[Equation]
Methylmalonate + CoA + ATP <=> (R)-Methylmalonyl-CoA + AMP + Diphosphate

[Compounds]
- ATP (C00002, C10H16N5O13P3)
- CoA (C00010, C21H36N7O16P3S)
- Diphosphate (C00013, H4P2O7)
- AMP (C00020, C10H14N5O7P)
- (R)-Methylmalonyl-CoA (C01213, C25H40N7O19P3S)
- Methylmalonate (C02170, C4H6O4)

[Substrate-product pairs]
- CoA / (R)-Methylmalonyl-CoA (RC00004)
- (R)-Methylmalonyl-CoA / Methylmalonate (RC00137)

[Pathways]
- Valine, leucine and isoleucine degradation (map00280)
- Metabolic pathways (map01100)

[Enzymes]
- (EC 6.2.1.-)

[Orthologs]
- malonyl-CoA/methylmalonyl-CoA synthetase (ACSF3, K18660): human ACSF3; Arabidopsis AAE13
- malonyl-CoA/methylmalonyl-CoA synthetase (matB, K18661)
